# ACAA2, acetyl-CoA acyltransferase 2 (Macaca mulatta)

Lipid-related gene in the LIPID MAPS Proteome Database (LMP013682). Gene ID 709350. UniProt F6VM61.

Alternate names: 3-ketoacyl-CoA thiolase, mitochondrial;
Map Location: chromosome:18
Similarity: Belongs to the thiolase family.
KEGG pathways: Fatty acid biosynthesis, elongation, mitochondria; Fatty acid degradation; Fatty acid elongation; Fatty acid metabolism; Metabolic pathways; Valine, leucine and isoleucine degradation; beta-Oxidation
GO function: poly(A) RNA binding (IEA); transferase activity, transferring acyl groups other than amino-acyl groups (IEA)
GO process: cellular response to hypoxia (IEA); negative regulation of mitochondrial membrane permeability involved in apoptotic process (IEA); negative regulation of mitochondrial outer membrane permeabilization involved in apoptotic signaling pathway (IEA)
GO component: extracellular vesicular exosome (IEA); mitochondrial inner membrane (IEA)
Domains: Thiolase; Thiolase, C-terminal; Thiolase, N-terminal; Thiolase, active site; Thiolase, acyl-enzyme intermediate active site; Thiolase, conserved site; Thiolase-like; Thiolase-like, subgroup